Organism: Clostridium acetobutylicum ATCC 824
Source: RegPrecise 3
Regulator type: RNA regulatory element
Size: 1 genes in 1 operons
Method: comparative genomics reconstruction; positions are relative to the first gene's start codon

Regulated operons:
- metS. Element: TTCAAAAGCATTGAT... at -308 (score 92.4). Genes: metS (CAC2991): Methionyl-tRNA synthetase (EC 6.1.1.10).

Regulon: T-box(Met) regulon
Biological process: Amino acid metabolism
Effector: Met-tRNA
Regulator family: RF00230
Regulog: T-box(Met) - Clostridiaceae
